MNXR150926: flavone 3'-O-methyltransferase

Reaction: S-adenosyl-L-homocysteine + 3'-methoxyflavone = S-adenosyl-L-methionine + a 3'-hydroxyflavone
Not balanced or not checked.
Compounds:
- S-adenosyl-L-homocysteine (MNXM1102167; chebi:57856), C14H20N6O5S, charge 0, SMILES NC1=NC=NC2=C1N=CN2[C@@H]1O[C@H](CSCC[C@H]([NH3+])C(=O)[O-])[C@@H](O)[C@H]1O
- 3'-methoxyflavone (MNXM14458; chebi:63327), C16H12O3, charge 0, SMILES COC1=CC(C2=CC(=O)C3=CC=CC=C3O2)=CC=C1
- S-adenosyl-L-methionine (MNXM1363767; chebi:59789), C15H23N6O5S, charge 1, SMILES C[S+](CC[C@H]([NH3+])C(=O)[O-])C[C@H]1O[C@@H](N2C=NC3=C2N=CN=C3N)[C@H](O)[C@@H]1O
- a 3'-hydroxyflavone (MNXM728439; metacycM:3prime-Hydroxy-Flavones), C15HO3*9, charge 0, SMILES [*]C1=C([*])C([*])=C2C(=O)C([*])=C(C3=C([*])C(O)=C([*])C([*])=C3[*])OC2=C1[*]
EC numbers: 2.1.1.42 (flavone 3'-O-methyltransferase)

The same reaction in each source database:
- MetaCyc RXN-12617: S-adenosyl-L-methionine + a 3'-hydroxyflavone => a 3'-methoxyflavone + S-adenosyl-L-homocysteine
